Organism: Homo sapiens
Source: OmniPath curated transcription factor targets

Targets, with the resources that list them (1):
- ODC1 (ornithine decarboxylase 1): CollecTRI, DoRothEA, DoRothEA-A, HTRI, HTRIdb, TRRUST; PMID 19789310

Transcription factor: MXD4 (MAX dimerization protein 4)
